Relations of Homo sapiens SEPTIN9 in PhosphoSitePlus, through Pathway Commons

SEPTIN9 has its phosphorylation controlled by CDK1 [PMID 23990466].